Organism: Homo sapiens
Category: Physiological

Proteins
Sodium/potassium-transporting ATPase subunit beta-3 (ATP1B3, P54709); Sodium/potassium-transporting ATPase subunit beta-2 (ATP1B2, P14415); Sodium/potassium-transporting ATPase subunit beta-1 (ATP1B1, P05026); Sodium/potassium-transporting ATPase subunit alpha-1 (ATP1A1, P05023); Sodium/potassium-transporting ATPase subunit alpha-3 (ATP1A3, P13637); Sodium/potassium-transporting ATPase subunit alpha-2 (ATP1A2, P50993); Neutral and basic amino acid transport protein rBAT (SLC3A1, Q07837); B(0,+)-type amino acid transporter 1 (SLC7A9, P82251); Amiloride-sensitive sodium channel subunit alpha (SCNN1A, P37088); Large neutral amino acids transporter small subunit 2 (SLC7A8, Q9UHI5); Urea transporter 2 (SLC14A2, Q15849); Aquaporin-3 (AQP3, Q92482); Mineralocorticoid receptor (NR3C2, P08235); Aquaporin-2 (AQP2, P41181); Amiloride-sensitive sodium channel subunit gamma (SCNN1G, P51170); Solute carrier family 12 member 1 (SLC12A1, Q13621); Solute carrier family 12 member 6 (SLC12A6, Q9UHW9); Y+L amino acid transporter 1 (SLC7A7, Q9UM01); 4F2 cell-surface antigen heavy chain (SLC3A2, P08195); Excitatory amino acid transporter 3 (SLC1A1, P43005); Solute carrier family 12 member 3 (SLC12A3, P55017); Sodium-coupled neutral amino acid transporter 4 (SLC38A4, Q969I6); Sodium/potassium-transporting ATPase subunit alpha-4 (ATP1A4, Q13733); Large neutral amino acids transporter small subunit 1 (SLC7A5, Q01650); Solute carrier family 22 member 2 (SLC22A2, O15244); Sodium/potassium-transporting ATPase subunit gamma (FXYD2, P54710); Solute carrier family 22 member 6 (SLC22A6, Q4U2R8); Sodium- and chloride-dependent transporter XTRP3 (SLC6A20, Q9NP91); Chloride channel protein ClC-Ka (CLCNKA, P51800); Amiloride-sensitive sodium channel subunit beta (SCNN1B, P51168); Amiloride-sensitive sodium channel subunit delta (SCNN1D, P51172); Y+L amino acid transporter 2 (SLC7A6, Q92536); Aquaporin-1 (AQP1, P29972); ATP-sensitive inward rectifier potassium channel 1 (KCNJ1, P48048)

Compounds and other labels in the diagram
Aldosterone; Chloride ion; Hydrogen carbonate; Imino acids; L-amino acid; L-Cysteine; Large Neutral Amino Acids; Organic Anion; Organic Cation; Potassium; Sodium; Water

Description
Kidneys are regulatory organs involved in removing wastes from the blood, hormone production, nutrient reabsorption, and regulating electrolyte concentrations, acid-base balance, extracellular fluid volume, and blood pressure. The early proximal tubule is where glucose, amino acids, sodium, chlorine, phosphate, bicarbonate, and water are reabsorbed. Only water is reabsorbed in the thin descending loop of Henle, while sodium, chlorine and potassium are reabsorbed in the thick ascending loop of Henle. Sodium and chlorine are also reabsorbed in the early distal convoluted tubule. Finally, sodium and water are reabsorbed in the collecting tubules. Blood pressure is regulated by the hormones angiotensin II and aldosterone, which increases sodium chloride reabsorption. This results in an expansion of the extracellular fluid compartment, thus increasing blood pressure.

References
PMID 25318757, PMID 11473623, PMID 24855283

Pathway: Kidney Function (SMP0000483, PW000147)